Signaling by high-kinase activity BRAF mutants

Organism: Homo sapiens
Source: Reactome R-HSA-6802948

BRAF is mutated in about 8% of human cancers, with high prevalence in hairy cell leukemia, melanoma, papillary thyroid and ovarian carcinomas, colorectal cancer and a variety of other tumors (Davies et al, 2002; reviewed in Samatar and Poulikakos, 2014). Most BRAF mutations fall in the activation loop region of the kinase or the adjacent glycine rich region. These mutations promote increased kinase activity either by mimicking the effects of activation loop phosphorylations or by promoting the active conformation of the enzyme (Davies et al, 2002; Wan et al, 2004). Roughly 90% of BRAF mutants are represented by the single missense mutation BRAF V600E (Davies et al, 2002; Wan et al, 2004). Other highly active kinase mutants of BRAF include BRAF G469A and BRAF T599dup. G469 is in the glycine rich region of the kinase domain which plays a role in orienting ATP for catalysis, while T599 is one of the two conserved regulatory phosphorylation sites of the activation loop. Each of these mutants has highly enhanced basal kinase activities, phosphorylates MEK and ERK in vitro and in vivo and is transforming when expressed in vivo (Davies et al, 2002; Wan et al, 2004; Eisenhardt et al, 2011). Further functional characterization shows that these highly active mutants are largely resistant to disruption of the BRAF dimer interface, suggesting that they are able to act as monomers (Roring et al, 2012; Brummer et al, 2006; Freeman et al, 2013; Garnett et al, 2005). Activating BRAF mutations occur for the most part independently of RAS activating mutations, and RAS activity levels are generally low in BRAF mutant cells. Moreover, the kinase activity of these mutants is only slightly elevated by coexpression of G12V KRAS, and biological activity of the highly active BRAF mutants is independent of RAS binding (Brummer et al, 2006; Wan et al, 2004; Davies et al, 2002; Garnett et al, 2005). Although BRAF V600E is inhibited by RAF inhibitors such as vemurafenib, resistance frequently develops, in some cases mediated by the expression of a splice variant that lacks the RAS binding domain and shows elevated dimerization compared to the full length V600E mutant (Poulikakos et al, 2011; reviewed in Lito et al, 2013).
References, PMID: 23352452, 24202393, 21190184, 16702958, 25435214, 22113612, 15035987, 22510884, 12068308, 16364920

Part of: Oncogenic MAPK signaling

Steps, following the curated links (steps without a link are placed after those that make their inputs):

1. High kinase activity BRAF mutants bind MAP2Ks and MAPKs
Inputs: MAP2K homo/heterodimers + high kinase activity BRAF mutants + RAF/MAPK scaffolds + MAPKs
Outputs: high kinase activity BRAF mutants:scaffold:MAP2K:MAPK complex
Takes place in: cytosol
Negative regulators: p21 RAS:GTP:activated RAF1 homo/heterodimer:PEBP1 [plasma membrane]
High-kinase activity BRAF mutants such as the prevalent V600E mutant bind MAP2K and MAPK proteins to activate signaling in a constitutive, RAS-independent manner (Wan et al, 2004; Garnett et al, 2005; Ritt et al, 2010; Roring et al, 2012; Freeman et al, 2013; reviewed in Lavoie and Therrien, 2015). These highly active BRAF mutations are thought to disrupt interactions between the DFG motif and the P loop that are required to hold RAF in the inactive, "DFG out" conformation. In this way, BRAF V600E and other highly active BRAF mutations render the protein constitutively active (Wan et al, 2004; reviewed in Lito et al, 2013; Lavoie and Therrien, 2015). Although highly active BRAF mutants can heterodimerize with and signal through RAF1, V600E BRAF is resistant to disruptions in the dimerization interface, has relaxed requirements for RAF1 activation loop phosphorylation, and is able to signal as a monomer (Garnett et al, 2005; Ritt et al, 2010; Roring et al, 2012; Freeman et al, 2013; reviewed in Lavoie and Therrien, 2015; Lito et al, 2013).
Where:
  MAP2K homo/heterodimers = any of MAP2K1 dimer, MAP2K1:MAPK2K2 heterodimer, MAP2K2 dimer
  MAP2K1 dimer = complex of 2 MAP2K1
  MAP2K1:MAPK2K2 heterodimer = complex of MAP2K1, MAP2K2
  MAP2K2 dimer = complex of 2 MAP2K2
  high kinase activity BRAF mutants = any of BRAF V600E, BRAF G469A, BRAF T599dup, V600E BRAF splice variant dimer, BRAF K601E, BRAF K601N, BRAF G534R, BRAF L485F, BRAF Q257R, BRAF S467A, BRAF K499E
  BRAF V600E: with O-phospho-L-serine at 446, O-phospho-L-serine at 729
  BRAF G469A: with O-phospho-L-serine at 446, O-phospho-L-serine at 729
  BRAF T599dup: with Insertion of residues 599 to 599 at 600 from UniProt:P15056 BRAF, O-phospho-L-serine at 446, O-phospho-L-serine at 729
  V600E BRAF splice variant dimer = complex of 2 V600E BRAF splice variants
  V600E BRAF splice variants = any of BRAF V600E;V169_D380del, BRAF V600E;V169_M438del, BRAF V600E;V47_D380del, BRAF V600E;V47_M438del
  BRAF V600E;V169_D380del: with Deletion of residues 169 to 380
  BRAF V600E;V169_M438del: with Deletion of residues 169 to 438
  BRAF V600E;V47_D380del: with Deletion of residues 47 to 380
  BRAF V600E;V47_M438del: with Deletion of residues 47 to 438
  BRAF K601E: with O-phospho-L-serine at 446, O-phospho-L-serine at 729
  BRAF K601N: with O-phospho-L-serine at 446, O-phospho-L-serine at 729
  BRAF G534R: with O-phospho-L-serine at 446, O-phospho-L-serine at 729
  BRAF L485F: with O-phospho-L-serine at 446, O-phospho-L-serine at 729
  BRAF Q257R: with O-phospho-L-serine at 446, O-phospho-L-serine at 729
  BRAF S467A: with O-phospho-L-serine at 446, O-phospho-L-serine at 729
  BRAF K499E: with O-phospho-L-serine at 446, O-phospho-L-serine at 729
  RAF/MAPK scaffolds = any of p-S311 KSR1:MARK3, KSR2, IQGAP1, CNKSR1, CNKSR2, ARRB1, ARRB2, Focal Adhesion/Focal contacts
  p-S311 KSR1:MARK3 = complex of p-S311 KSR1, MARK3
  p-S311 KSR1: with O-phospho-L-serine at 311
  Focal Adhesion/Focal contacts = complex of F-actin, Vinculin bound to alphaIIbbeta3
  Vinculin bound to alphaIIbbeta3 = complex of Vinculin bound to PIP2, Focal complex
  Vinculin bound to PIP2 = complex of VCL(1-1134), PIP2
  PIP2 = 1-phosphatidyl-1D-myo-inositol 4,5-bisphosphate(5-)
  Focal complex = complex of Integrin alphaIIb beta3 ECM ligands, Integrin binding divalent cations, Integrin alphaIIb beta3:p-Y530-SRC:CSK:Talin:RIAM complex
  Integrin alphaIIb beta3 ECM ligands = any of fibrin monomer, FN1(32-2477), VWF(23-763)
  fibrin monomer = complex of 2 FGA, 2 FGB, 2 FGG
  Integrin binding divalent cations = any of Ca2+, Mn2+, Mg2+
  Integrin alphaIIb beta3:p-Y530-SRC:CSK:Talin:RIAM complex = complex of Integrin alphaIIb beta3:p-Y530-SRC:CSK, Talin:RIAM complex
  Integrin alphaIIb beta3:p-Y530-SRC:CSK = complex of p-Y530-SRC:CSK, αIIbβ3
  p-Y530-SRC:CSK = complex of CSK, p(Y530)-SRC
  p(Y530)-SRC: with O4'-phospho-L-tyrosine at 530, N-myristoylglycine at 2
  αIIbβ3 = complex of ITGA2B(32-1039), ITGB3
  Talin:RIAM complex = complex of TLN1, Rap1-GTP:PIP2:RIAM
  Rap1-GTP:PIP2:RIAM = complex of PIP2, APBB1IP, RAP1:GTP
  RAP1:GTP = complex of RAP1, GTP
  RAP1 = any of RAP1A, RAP1B
  MAPKs = any of MAPK1, MAPK3
  high kinase activity BRAF mutants:scaffold:MAP2K:MAPK complex = complex of MAP2K homo/heterodimers, high kinase activity BRAF mutants, RAF/MAPK scaffolds, MAPKs
  p21 RAS:GTP:activated RAF1 homo/heterodimer:PEBP1 = complex of p21RAS:GTP:activated RAF1 homo/heterodimer, PEBP1
  p21RAS:GTP:activated RAF1 homo/heterodimer = complex of p-S338,Y341,T491,S494,S621 RAF1, YWHAB dimer, p21 RAS:GTP, 'activator' RAFs
  p-S338,Y341,T491,S494,S621 RAF1: with O-phospho-L-serine at 621, O4'-phospho-L-tyrosine at 341, O-phospho-L-serine at 338, O-phospho-L-threonine at 491, O-phospho-L-serine at 494
  YWHAB dimer = complex of 2 YWHAB
  p21 RAS:GTP = complex of GTP, mature p21 RAS
  mature p21 RAS = any of S-Farn-Me-PalmS KRAS4A, S-Farn-Me PalmS NRAS, S-Farn-Me-2xPalmS HRAS, S-Farn-Me KRAS4B
  S-Farn-Me-PalmS KRAS4A: with S-farnesyl-L-cysteine methyl ester at 186, S-palmitoyl-L-cysteine at 180
  S-Farn-Me PalmS NRAS: with S-farnesyl-L-cysteine methyl ester at 186, S-palmitoyl-L-cysteine at 181
  S-Farn-Me-2xPalmS HRAS: with S-farnesyl-L-cysteine methyl ester at 186, S-palmitoyl-L-cysteine at 181, S-palmitoyl-L-cysteine at 184
  S-Farn-Me KRAS4B: with S-farnesyl-L-cysteine methyl ester at 185
  'activator' RAFs = any of p-S446,S729-BRAF, p-S299,S302,T452,T455,S582 ARAF, p-S338,Y341,T491,S494,S621 RAF1, p-S446,T599,S602,S729 BRAF, p-S311,Y602 KSR1
  p-S446,S729-BRAF: with O-phospho-L-serine at 446, O-phospho-L-serine at 729
  p-S299,S302,T452,T455,S582 ARAF: with O-phospho-L-serine at 582, O-phospho-L-serine at 299, O4'-phospho-L-tyrosine at 302, O-phospho-L-threonine at 452, O-phospho-L-threonine at 455
  p-S446,T599,S602,S729 BRAF: with O-phospho-L-serine at 446, O-phospho-L-serine at 729, O-phospho-L-threonine at 599, O-phospho-L-serine at 602
  p-S311,Y602 KSR1: with O-phospho-L-serine at 311, O4'-phospho-L-tyrosine at 602
References, PMID: 23352452, 24202393, 25907612, 15035987, 19933846, 22510884, 16364920
Followed by: step 2

2. High kinase activity BRAF complexes phosphorylate MAP2Ks
Inputs: high kinase activity BRAF mutants:scaffold:MAP2K:MAPK complex + 2 ATP
Outputs: 2 ADP + high kinase activity BRAF mutants:scaffold:p-2S MAP2K:MAPK complex
Takes place in: cytosol
Catalyst: high kinase activity BRAF mutants:scaffold:MAP2K:MAPK complex, protein serine/threonine kinase activity (EC 2.7.11.-)
Highly active BRAF mutants such as V600E are constitutively active and phosphorylate MAP2Ks in a RAS- and dimer interface-independent manner (Davies et al, 2002; Wan et al, 2004; Garnett et al, 2005; Roring et al, 2012; Poulikakos et al, 2010; reviewed in Lavoie and Therrien, 2015).
Where:
  high kinase activity BRAF mutants:scaffold:p-2S MAP2K:MAPK complex = complex of high kinase activity BRAF mutants, RAF/MAPK scaffolds, MAPKs, p-2S MAP2K homo/heterodimers
  p-2S MAP2K homo/heterodimers = any of p-2S MAP2K1:p-2S MAPK2K2 heterodimer, p-S218,S222 MAP2K1 dimer, p-S222,S226 MAP2K2 dimer
  p-2S MAP2K1:p-2S MAPK2K2 heterodimer = complex of p-S218,S222-MAP2K1, p-S222,S226-MAP2K2
  p-S218,S222-MAP2K1: with O-phospho-L-serine at 218, O-phospho-L-serine at 222
  p-S222,S226-MAP2K2: with O-phospho-L-serine at 222, O-phospho-L-serine at 226
  p-S218,S222 MAP2K1 dimer = complex of 2 p-S218,S222-MAP2K1
  p-S222,S226 MAP2K2 dimer = complex of 2 p-S222,S226-MAP2K2
References, PMID: 25907612, 15035987, 22510884, 12068308, 16364920, 20179705
Followed by: step 3

3. Activated MAP2Ks phosphorylate MAPKs downstream of high kinase activity BRAF mutants
Inputs: high kinase activity BRAF mutants:scaffold:p-2S MAP2K:MAPK complex + 2 ATP
Outputs: high kinase activity BRAF mutants:scaffold:p-2S MAP2K:p-T,Y MAPK complex + 2 ADP
Takes place in: cytosol
Catalyst: high kinase activity BRAF mutants:scaffold:p-2S MAP2K:MAPK complex, protein serine/threonine/tyrosine kinase activity (EC 2.7.12.1)
Highly active BRAF mutants show constitutive phosphorylation of MAPKs that does not depend on RAS activation or RAF dimerization (Davies et al, 2002; Wan et al, 2004; Garnett et al, 2005; reveiwed in Lavoie and Therrien, 2015).
Where:
  high kinase activity BRAF mutants:scaffold:p-2S MAP2K:p-T,Y MAPK complex = complex of p-T,Y MAPKs, high kinase activity BRAF mutants, RAF/MAPK scaffolds, p-2S MAP2K homo/heterodimers
  p-T,Y MAPKs = any of p-T202,Y204-MAPK3, p-T185,Y187-MAPK1
  p-T202,Y204-MAPK3: with O-phospho-L-threonine at 202, O4'-phospho-L-tyrosine at 204
  p-T185,Y187-MAPK1: with O-phospho-L-threonine at 185, O4'-phospho-L-tyrosine at 187
References, PMID: 25907612, 15035987, 12068308, 16364920
Followed by: step 4

4. Dissociation of high activity BRAF complexes
Inputs: high kinase activity BRAF mutants:scaffold:p-2S MAP2K:p-T,Y MAPK complex
Outputs: p-T,Y MAPKs + high kinase activity BRAF mutants + RAF/MAPK scaffolds + p-2S MAP2K homo/heterodimers
Takes place in: cytosol
After phosphorylation by MAP2Ks, the scaffolded kinase complex assembled by highly active BRAF mutants dissociates, as is the case for WT complexes (reviewed in Lavoie and Therrien et al, 2015).
References, PMID: 25907612

5. Inhibitors bind and inhibit highly active BRAF mutants
Inputs: high kinase activity BRAF mutants + BRAF inhibitors
Outputs: BRAF inhibitors:high kinase activity BRAF mutants
Takes place in: cytosol
The class I ATP competitive inhibitors vemurafenib and dabrafenib have been approved for treatment of V600E melanoma, and other BRAF-selective inhibitors are in clinical and preclinical trials. These inhibitors bind to the active conformation of the enzyme promoted by the V600E mutation (King et al, 2006; Tsai et al, 2008).
Where:
  BRAF inhibitors = any of dabrafenib mesylate, vemurafenib, encorafenib, sorafenib, regorafenib, PLX-4720, lifirafenib, SB590885
  dabrafenib mesylate = dabrafenib [Guide to Pharmacology:6494]
  vemurafenib = vemurafenib [Guide to Pharmacology:5893]
  encorafenib = encorafenib [Guide to Pharmacology:7908]
  sorafenib = sorafenib [Guide to Pharmacology:5711]
  regorafenib = regorafenib [Guide to Pharmacology:5891]
  PLX-4720 = PLX-4720 [Guide to Pharmacology:5703]
  lifirafenib = lifirafenib [Guide to Pharmacology:8958]
  SB590885 = SB590885 [Guide to Pharmacology:9389]
  BRAF inhibitors:high kinase activity BRAF mutants = complex of high kinase activity BRAF mutants, BRAF inhibitors
References, PMID: 17145850, 18287029

6. Dimerization of BRAF V600E splice variants contributes to BRAF inhibitor resistance
Inputs: 2 V600E BRAF splice variants
Outputs: V600E BRAF splice variant dimer
Takes place in: cytosol
RAF kinase inhibitors such as vemurafenib are clinically approved for treatment of BRAF-driven melanomas. Despite initial positive response to drug treatment, however, many tumors go on to develop resistance to the RAF inhibitors (Flaherty et al, 2010; Chapman et al, 2011; Sosman et al, 2012; Solit et al, 2011; reviewed in Lito et al, 2013). One mechanism that contributes to acquired resistance to RAF inhibitors is the expression of a splice variant of V600E that lacks the N-terminal RAS-binding domain. This variant displays increased RAS-independent dimerization and increased signaling relative to the full-length V600E, consistent with the notion that it is the monomeric form of BRAF that is sensitive to inhibition. Disruption of the dimer interface in this p61-V600E splice variant restores sensitivity to inhibition (Poulikakos et al, 2011; reviewed in Lito et al, 2013).
Other mechanisms of BRAF inhibitor resistance include mutational activation of NRAS or receptor tyrosine kinases, inactivation of the GAP protein NF1, or increased expression of RAF1 or BRAF (Nazarian et al, 2010; Maertens et al, 2013; Whittaker et al, 2013; Shi et al, 2012; Montagut et al, 2008; reviewed in Chapman, 2013; Lito et al, 2013).
References, PMID: 24202393, 18559533, 22356324, 23171796, 22395615, 22113612, 21107323, 20818844, 21639808, 23288408

Participating genes (34): APBB1IP, ARAF, ARRB1, ARRB2, BRAF, CNKSR1, CNKSR2, CSK, FGA, FGB, FGG, FN1, HRAS, IQGAP1, ITGA2B, ITGB3, KRAS, KSR1, KSR2, MAP2K1, MAP2K2, MAPK1, MAPK3, MARK3, NRAS, PEBP1, RAF1, RAP1A, RAP1B, SRC, TLN1, VCL, VWF, YWHAB